Organism: Pyrobaculum neutrophilum (strain DSM 2338 / JCM 9278 / NBRC 100436 / V24Sta) (Thermoproteus neutrophilus)

Sub-pathway: L-seryl-tRNA(Sec) from L-serine and tRNA(Sec)
Step 1 of 1: Serine--tRNA ligase, gene serS (Tneu_1611), UniProt B1Y9Y4, EC 6.1.1.11
  tRNA(Ser) + L-serine + ATP = L-seryl-tRNA(Ser) + AMP + diphosphate + H(+) [RHEA:12292]
  tRNA(Sec) + L-serine + ATP = L-seryl-tRNA(Sec) + AMP + diphosphate + H(+) [RHEA:42580]
  Location: Cytoplasm
  Function: Catalyzes the attachment of serine to tRNA(Ser). Is also able to aminoacylate tRNA(Sec) with serine, to form the misacylated tRNA L-seryl-tRNA(Sec), which will be further converted into selenocysteinyl-tRNA(Sec).
  Evidence for the pathway: by sequence model

Pathway: selenocysteinyl-tRNA(Sec) biosynthesis (aminoacyl-trna biosynthesis) in Pyrobaculum neutrophilum (strain DSM 2338 / JCM 9278 / NBRC 100436 / V24Sta) (Thermoproteus neutrophilus).
